Hippo Signaling Pathway: The Trader of Tumor Microenvironment
The Hippo Signaling Pathway: The Trader of Tumor Microenvironment. Duo Yang, et al. Front Oncol. 2021;11:772134. PMC8632547, F2

Hippo signaling in ECM. Effects of different mechanical signals mediated by integrins or the cytoskeleton on YAP/TAZ. The effect of remodeled laminin-1 on YAP mediated by FAK-ERK-MLCK has been confirmed. Although it is very likely to exist, the effect on TAZ remains to be studied. The solid arrow represents promotion, the solid dot represents inhibition.

Candidate Homo sapiens genes, from OCR of the figure and alias matching: SRC, PDK1, LATS1, LATS2, RHO
